One subsystem of OptFlux repository model iAbaylyiV4, a genome-scale metabolic model of Acinetobacter baylyi ADP1: 1 reaction and 2 genes.
The model file names no subsystems; reactions are grouped by the subsystem or pathway that their identifiers have in BiGG, VMH, KEGG or MetaCyc, so a group may be only a fragment of its pathway.

- glutarate + CoA + atp => amp + glutaryl-coa + pyrophosphate in the cytosol. glutarate--coa ligase, encoded by ACIAD_RS07810 [ACIAD1695] and ACIAD_RS07815 [ACIAD1696].

Subsystem: Fatty Acid Degradation